Organism: Drosophila melanogaster
Assembly: Heterodimer

Components:
Top3beta (DNA topoisomerase 3-beta, UniProt O96651), 1 copy
Tdrd3 (UniProt Q9VUH8), 1 copy

EC: 5.6.2.1
Evidence: physical interaction evidence used in manual assertion (ECO:0000353); intact:EBI-16745993
References: PMID 27582462, PMID 30470739

Complex: TDRD3-TOP3B type IA topoisomerase complex
Complex Portal accession: CPX-26623

DNA/RNA type IA topoisomerase family, which transiently cleaves and rejoins one strand of the DNA duplex, relaxing supercoiled DNA and torsional tension of DNA introduced during DNA replication and transcription, resolving recombination intermediates during meiosis and DNA repair. Transiently traps the 5' end of the cleaved DNA by covalent bonding via catalytic tyrosine residues.

Properties: The toroidal-shaped catalytic domain of TOP3B binds the OB-fold domain of TDRD3. The TDRD3 OB-fold domain harbors the insertion loop, which is protruding from the core structure. Both the insertion loop and core region interact with TOP3B.

Gene Ontology: DNA topoisomerase I-TDRD3 complex (GO:0140225); nucleus (GO:0005634); DNA topoisomerase type I activity (GO:0003917); single-stranded DNA binding (GO:0003697); DNA topological change (GO:0006265); double-stranded RNA binding (GO:0003725); single-stranded RNA binding (GO:0003727)